# SoxR regulon

Organism: Burkholderia cepacia AMMD
Source: RegPrecise 3
Regulator type: Transcription factor
Regulation mode: activator (repressor)
Size: 3 genes in 3 operons
Method: comparative genomics reconstruction; positions are relative to the first gene's start codon

Regulated operons:
Operon soxR
  Site: AGTTGAAGTTAACTTCAAGT at -40 (score 6.7)
  soxR (Bamb_4130): Redox-sensitive transcriptional activator, MerR family
Operon Bamb_4129
  Site: ACTTGAAGTTAACTTCAACT at -58 (score 6.7)
  Bamb_4129: hypothetical protein
Operon PF11811
  Site: ACTTGAAGTTAACTTCAATT at -91 (score 6.3)
  PF11811 (Bamb_3952): Protein of unknown function DUF3331

Biological process: Superoxide stress response
Effector: Paraquat
Regulator family: MerR
Regulator locus tag: Bamb_4130
Regulog: SoxR - Burkholderia
